3 reactions in ModelSEED biochemistry, ordered through shared intermediates.

1. H2O + Agaroses <=> Neoagaro-oligosaccharides
  AgaA, rxn17997; EC 3.2.1.81
2. H2O + Neoagaro-oligosaccharides <=> 3,6-anhydro-alpha-L-galactopyranose + agarobiose + D-Galactose
  alpha-neoagaro-oligosaccharide hydrolase, rxn17938; EC 3.2.1.159
3. H2O + Neoagaro-oligosaccharides <=> Galactose + 3,6-anhydro-alpha-L-galactopyranose + agarobiose
  unnamed reaction, rxn41793

These steps belong to the MetaCyc pathway agarose degradation.
Classes: Polysaccharide Degradation; Polymeric Compound Degradation; Carbohydrate Degradation; Degradation/Utilization/Assimilation